Organism: Homo sapiens
Source: TRRUST v2
Content: regulatory links found by sentence-based text mining and checked by hand

Activated targets (2):
- EMX2 (empty spiracles homeobox 2): PMID 15494461
- PF4 (platelet factor 4): PMID 12609849

Targets, direction not stated (4):
- FMO3 (flavin containing dimethylaniline monoxygenase 3): PMID 17786630
- MEIS1 (Meis homeobox 1): PMID 24617557
- UGT2B17 (UDP glucuronosyltransferase family 2 member B17): PMID 12065766
- VCP (valosin containing protein): PMID 19356220

Transcription factor: PBX2 (PBX homeobox 2)
